An enzyme

## Reaction
* 2 benzoyl-CoA + L-ornithine = 2 CoA + N2,N5-dibenzoyl-L-ornithine

## Reactions in KEGG
* 2 Benzoyl-CoA + L-Ornithine <=> 2 CoA + N2,N5-Dibenzoyl-L-ornithine (R00664)

## Substrates
* benzoyl-CoA; L-ornithine

## Products
* CoA; N2,N5-dibenzoyl-L-ornithine

Name of this enzyme: ornithine N-benzoyltransferase
EC 2.3.1.127
Class: Transferases > Acyltransferases > Transferring groups other than aminoacyl groups
Systematic name: benzoyl-CoA:L-ornithine N-benzoyltransferase
Also called: ornithine N-acyltransferase

## History
* EC 2.3.1.127 created 1990

## References
* Seymour MA et al. Renal biosynthesis of ornithuric acid in quail. Biochem Soc Trans 15:1108-1109 (1987)
